Regulon: Glycine regulon
Organism: Clostridium acetobutylicum ATCC 824
Source: RegPrecise 3
Regulator type: RNA regulatory element
Size: 1 genes in 1 operons
Method: comparative genomics reconstruction; positions are relative to the first gene's start codon
Biological process: Glycine metabolism
Effector: Glycine
Regulator family: RF00504
Regulog: Glycine - Clostridiaceae

Regulated operons:
- aroP. Element: GATGAAGTTAGCGGG... at -317 (score 40.7); ACCCTTGGAGAGACT... at -222 (score 53.7). Genes: aroP (CAC1472): D-serine/D-alanine/glycine transporter.
